# ICD-11 International Classification of Diseases (part 4 of 21)
KEGG BRITE hierarchy br08411

04 Diseases of the immune system:
    4B24.Y Other specified graft-versus-host disease
    4B24.Z Graft-versus-host disease, unspecified
  4B2Y Other specified disorders involving the immune system
4B40 Diseases of thymus
  4B40.0 Persistent hyperplasia of thymus
  4B40.1 Abscess of thymus
  4B40.2 Good syndrome
  4B40.Y Other specified diseases of thymus
  4B40.Z Diseases of thymus, unspecified
4B4Y Other specified diseases of the immune system
4B4Z Diseases of the immune system, unspecified

05 Endocrine, nutritional or metabolic diseases:
Endocrine diseases
  Disorders of the thyroid gland or thyroid hormones system
    5A00 Hypothyroidism
      5A00.0 Congenital hypothyroidism
        5A00.00 Permanent congenital hypothyroidism with diffuse goitre
        5A00.01 Permanent congenital hypothyroidism without goitre
        5A00.02 Pendred syndrome
        5A00.03 Transient congenital hypothyroidism
        5A00.04 Congenital hypothyroidism due to iodine deficiency
        5A00.0Y Other specified congenital hypothyroidism
        5A00.0Z Congenital hypothyroidism, unspecified
      5A00.1 Iodine-deficiency-related thyroid disorders or allied conditions
        5A00.10 Iodine-deficiency-related diffuse goitre
        5A00.11 Iodine-deficiency-related multinodular goitre
        5A00.1Z Iodine-deficiency-related thyroid disorders or allied conditions, unspecified
      5A00.2 Acquired hypothyroidism
        5A00.20 Hypothyroidism due to medicaments or other exogenous substances
        5A00.21 Myxoedema coma
        5A00.22 Subclinical iodine-deficiency hypothyroidism
        5A00.2Y Other specified acquired hypothyroidism
        5A00.2Z Acquired hypothyroidism, unspecified
      5A00.Z Hypothyroidism, unspecified
    5A01 Nontoxic goitre
      5A01.0 Nontoxic diffuse goitre
      5A01.1 Nontoxic single thyroid nodule
      5A01.2 Nontoxic multinodular goitre
      5A01.Z Nontoxic goitre, unspecified
    5A02 Thyrotoxicosis
      5A02.0 Thyrotoxicosis with diffuse goitre
      5A02.1 Thyrotoxicosis with toxic single thyroid nodule
      5A02.2 Thyrotoxicosis with toxic multinodular goitre
      5A02.3 Thyrotoxicosis from ectopic thyroid tissue
      5A02.4 Thyrotoxicosis factitia
      5A02.5 Thyroid crisis
      5A02.6 Secondary hyperthyroidism
      5A02.Y Other specified thyrotoxicosis
      5A02.Z Thyrotoxicosis, unspecified
    5A03 Thyroiditis
      5A03.0 Acute thyroiditis
      5A03.1 Subacute thyroiditis
      5A03.2 Autoimmune thyroiditis
        5A03.20 Hashimoto thyroiditis
        5A03.21 Painless thyroiditis
        5A03.2Y Other specified autoimmune thyroiditis
        5A03.2Z Autoimmune thyroiditis, unspecified
      5A03.Y Other specified thyroiditis
      5A03.Z Thyroiditis, unspecified
    5A04 Hypersecretion of calcitonin
    5A05 Generalised resistance to thyroid hormone
    5A06 Sick-euthyroid syndrome
    5A0Y Other specified disorders of the thyroid gland or thyroid hormones system
    5A0Z Disorders of the thyroid gland or thyroid hormones system, unspecified
  Diabetes mellitus
    5A10 Type 1 diabetes mellitus
    5A11 Type 2 diabetes mellitus
    5A12 Malnutrition-related diabetes mellitus
    5A13 Diabetes mellitus, other specified type
      5A13.0 Diabetes mellitus due to genetic defects of beta cell function
      5A13.1 Diabetes mellitus due to genetic defects in insulin action
      5A13.2 Diabetes mellitus due to diseases of the exocrine pancreas
      5A13.3 Diabetes mellitus due to endocrinopathies
      5A13.4 Diabetes mellitus due to drug or chemical
      5A13.5 Diabetes mellitus due to uncommon forms of immune-mediated diabetes
      5A13.6 Diabetes mellitus due to other genetic syndromes
      5A13.7 Diabetes mellitus due to clinically defined subtypes or syndromes
      5A13.Y Diabetes mellitus due to other specified cause
    5A14 Diabetes mellitus, type unspecified
    Acute complications of diabetes mellitus
      5A20 Diabetic hyperosmolar hyperglycaemic state
        5A20.0 Hyperosmolar hyperglycaemic state without coma
        5A20.1 Hyperosmolar hyperglycaemic state with coma
        5A20.Z Diabetic hyperosmolar hyperglycaemic state, unspecified
      5A21 Hypoglycaemia in the context of diabetes mellitus
        5A21.0 Hypoglycaemia in the context of diabetes mellitus without coma
        5A21.1 Hypoglycaemia in the context of diabetes mellitus with coma
        5A21.Z Hypoglycaemia in the context of diabetes, unspecified
      5A22 Diabetic acidosis
        5A22.0 Diabetic ketoacidosis without coma
        5A22.1 Diabetic lactic acidosis
        5A22.2 Diabetic metabolic acidosis
        5A22.3 Diabetic ketoacidosis with coma
        5A22.Y Other specified diabetic acidosis
        5A22.Z Diabetic acidosis, unspecified
      5A23 Diabetic coma
      5A24 Uncontrolled or unstable diabetes mellitus
      5A2Y Other specified acute complications of diabetes mellitus
  Other disorders of glucose regulation or pancreatic internal secretion
    5A40 Intermediate hyperglycaemia
      5A40.0 Impaired fasting glucose
      5A40.1 Impaired glucose tolerance
      5A40.Y Other specified intermediate hyperglycaemia
      5A40.Z Intermediate hyperglycaemia, unspecified
    5A41 Hypoglycaemia without associated diabetes
    5A42 Increased secretion of glucagon
    5A43 Abnormal secretion of gastrin
      5A43.0 Drug-induced hypergastrinaemia
      5A43.1 Zollinger-Ellison syndrome
      5A43.Y Other specified abnormal secretion of gastrin
      5A43.Z Abnormal secretion of gastrin, unspecified
    5A44 Insulin-resistance syndromes
    5A45 Persistent hyperinsulinaemic hypoglycaemia of infancy
    5A4Y Other specified disorders of glucose regulation or pancreatic internal secretion
    5A4Z Disorders of glucose regulation or pancreatic internal secretion, unspecified
  Disorders of the parathyroids or parathyroid hormone system
    5A50 Hypoparathyroidism
      5A50.0 Hypoparathyroidism due to impaired parathyroid hormone secretion
        5A50.00 Idiopathic hypoparathyroidism
        5A50.01 Secondary hypoparathyroidism
        5A50.02 Hypoparathyroidism due to destruction of the parathyroid glands
        5A50.03 Autoimmune hypoparathyroidism
        5A50.0Y Other specified hypoparathyroidism due to impaired parathyroid hormone secretion
        5A50.0Z Hypoparathyroidism due to impaired parathyroid hormone secretion, unspecified
      5A50.1 Pseudohypoparathyroidism
      5A50.Y Other specified hypoparathyroidism
      5A50.Z Hypoparathyroidism, unspecified
    5A51 Hyperparathyroidism
      5A51.0 Primary hyperparathyroidism
      5A51.1 Secondary hyperparathyroidism
      5A51.2 Familial hypocalciuric hypercalcaemia
      5A51.Y Other specified hyperparathyroidism
      5A51.Z Hyperparathyroidism, unspecified
    5A5Y Other specified disorders of the parathyroids or parathyroid hormone system
    5A5Z Disorders of the parathyroids or parathyroid hormone system, unspecified
  Disorders of the pituitary hormone system
    5A60 Hyperfunction of pituitary gland
      5A60.0 Acromegaly or pituitary gigantism
      5A60.1 Hyperprolactinaemia
      5A60.2 Syndrome of inappropriate secretion of antidiuretic hormone
        5A60.20 Nephrogenic syndrome of inappropriate antidiuresis
        5A60.2Y Other specified syndrome of inappropriate secretion of antidiuretic hormone
        5A60.2Z Syndrome of inappropriate secretion of antidiuretic hormone, unspecified
      5A60.3 Central precocious puberty
      5A60.Y Other specified hyperfunction of pituitary gland
      5A60.Z Hyperfunction of pituitary gland, unspecified
    5A61 Hypofunction or certain other specified disorders of pituitary gland
      5A61.0 Hypopituitarism
      5A61.1 Adrenocorticotropic hormone deficiency
      5A61.2 Gonadotropin deficiency
      5A61.3 Growth hormone deficiency
      5A61.4 Thyroid stimulating hormone deficiency
        5A61.40 Acquired central hypothyroidism
        5A61.41 Congenital central hypothyroidism
        5A61.4Y Other specified thyroid stimulating hormone deficiency
        5A61.4Z Thyroid stimulating hormone deficiency, unspecified
      5A61.5 Central diabetes insipidus
      5A61.6 Oxytocin deficiency
      5A61.Y Other specified hypofunction or disorders of pituitary gland
    5A6Z Disorders of the pituitary hormone system, unspecified
  Disorders of the adrenal glands or adrenal hormone system
    5A70 Cushing syndrome
      5A70.0 Pituitary-dependent Cushing disease
      5A70.1 Ectopic ACTH syndrome
      5A70.2 Pseudo-Cushing syndrome
      5A70.3 Nelson syndrome
      5A70.Y Other specified Cushing syndrome
      5A70.Z Cushing syndrome, unspecified
    5A71 Adrenogenital disorders
      5A71.0 46,XX disorders of sex development induced by androgens of fetal origin
        5A71.00 Glucocorticoid resistance
        5A71.01 Congenital adrenal hyperplasia
        5A71.0Y Other specified 46,XX disorders of sex development induced by androgens of fetal origin
        5A71.0Z 46,XX disorders of sex development induced by androgens of fetal origin, unspecified
      5A71.1 46,XX disorders of sex development induced by androgens of maternal origin
      5A71.Y Other specified adrenogenital disorders
      5A71.Z Adrenogenital disorders, unspecified
    5A72 Hyperaldosteronism
      5A72.0 Primary hyperaldosteronism
      5A72.1 Secondary hyperaldosteronism
      5A72.Z Hyperaldosteronism, unspecified
    5A73 Hypoaldosteronism
    5A74 Adrenocortical insufficiency
      5A74.0 Acquired adrenocortical insufficiency
      5A74.1 Adrenal crisis
      5A74.Y Other specified adrenocortical insufficiency
      5A74.Z Adrenocortical insufficiency, unspecified
    5A75 Adrenomedullary hyperfunction
    5A76 Certain specified disorders of adrenal gland
      5A76.0 Premature adrenarche
      5A76.Y Other specified disorders of adrenal gland
    5A7Z Disorders of the adrenal glands or adrenal hormone system, unspecified
  Disorders of the gonadal hormone system
    5A80 Ovarian dysfunction
      5A80.0 Clinical hyperandrogenism
      5A80.1 Polycystic ovary syndrome
      5A80.2 Polycystic ovary
      5A80.3 Anovulation
      5A80.4 Oligo-ovulation
      5A80.5 Diminished ovarian reserve
      5A80.Y Other specified ovarian dysfunction
      5A80.Z Ovarian dysfunction, unspecified
    5A81 Testicular dysfunction or testosterone-related disorders
      5A81.0 Testicular hyperfunction
      5A81.1 Testicular hypofunction
      5A81.Y Other specified testicular dysfunction or testosterone-related disorders
      5A81.Z Testicular dysfunction or testosterone-related disorders, unspecified
    5A8Z Disorders of the gonadal hormone system, unspecified
  Certain disorders of puberty
    5A90 Disorder of puberty due to oestrogen resistance
    5A91 Delayed puberty
    5A92 Peripheral precocious puberty
    5A9Y Other disorders of puberty
    5A9Z Disorders of puberty, unspecified
  Polyglandular dysfunction
    5B00 Autoimmune polyendocrinopathy
    5B01 Polyglandular hyperfunction
    5B0Y Other specified polyglandular dysfunction
    5B0Z Polyglandular dysfunction, unspecified
  Endocrine disorders, not elsewhere classified
    5B10 Carcinoid syndrome
    5B11 Short stature, not elsewhere classified
    5B12 Constitutional tall stature
  5B3Y Other specified endocrine diseases
  5B3Z Endocrine diseases, unspecified
Nutritional disorders
  Undernutrition
    5B50 Underweight in infants, children or adolescents
    5B51 Wasting in infants, children or adolescents
    5B52 Acute malnutrition in infants, children or adolescents
    5B53 Stunting in infants, children or adolescents
    5B54 Underweight in adults
    5B55 Vitamin A deficiency
      5B55.0 Vitamin A deficiency with night blindness
      5B55.1 Vitamin A deficiency with conjunctival xerosis
      5B55.2 Vitamin A deficiency with conjunctival xerosis and Bitot's spots
      5B55.3 Vitamin A deficiency with corneal xerosis
      5B55.4 Vitamin A deficiency with corneal ulceration or keratomalacia
      5B55.5 Vitamin A deficiency with xerophthalmic scars of cornea or blindness
      5B55.Y Vitamin A deficiency with other specified manifestations
      5B55.Z Vitamin A deficiency, unspecified
    5B56 Vitamin C deficiency
      5B56.0 Scurvy
      5B56.Y Other specified vitamin C deficiency
      5B56.Z Vitamin C deficiency, unspecified
    5B57 Vitamin D deficiency
      5B57.0 Vitamin D deficiency rickets
      5B57.1 Vitamin D deficiency osteomalacia
      5B57.Y Other specified vitamin D deficiency
      5B57.Z Vitamin D deficiency, unspecified
    5B58 Vitamin E deficiency
    5B59 Vitamin K deficiency
    5B5A Vitamin B1 deficiency
      5B5A.0 Beriberi
        5B5A.00 Dry beriberi
        5B5A.01 Wet beriberi
        5B5A.0Z Beriberi, unspecified
      5B5A.1 Wernicke-Korsakoff Syndrome
        5B5A.10 Wernicke encephalopathy
        5B5A.11 Korsakoff syndrome
        5B5A.1Y Other specified Wernicke-Korsakoff Syndrome
        5B5A.1Z Wernicke-Korsakoff Syndrome, unspecified
      5B5A.Y Other specified vitamin B1 deficiency
      5B5A.Z Vitamin B1 deficiency, unspecified
    5B5B Vitamin B2 deficiency
    5B5C Vitamin B3 deficiency
      5B5C.0 Pellagra
      5B5C.Y Other specified vitamin B3 deficiency
      5B5C.Z Vitamin B3 deficiency, unspecified
    5B5D Vitamin B6 deficiency
    5B5E Folate deficiency
    5B5F Vitamin B12 deficiency
    5B5G Biotin deficiency
    5B5H Pantothenic acid deficiency
    5B5J Choline deficiency
    5B5K Mineral deficiencies
      5B5K.0 Iron deficiency
      5B5K.1 Calcium deficiency
        5B5K.10 Tetany due to acute calcium deficiency
        5B5K.1Y Other specified calcium deficiency
        5B5K.1Z Calcium deficiency, unspecified
      5B5K.2 Zinc deficiency
      5B5K.3 Iodine deficiency
      5B5K.4 Fluorine deficiency
      5B5K.5 Sodium chloride deficiency
      5B5K.6 Copper deficiency
      5B5K.7 Selenium deficiency
      5B5K.8 Chromium deficiency
      5B5K.9 Manganese deficiency
      5B5K.A Molybdenum deficiency
      5B5K.B Vanadium deficiency
      5B5K.Y Other specified mineral deficiency
      5B5K.Z Mineral deficiency, unspecified
    Sequelae of malnutrition or certain specified nutritional deficiencies
      5B60 Sequelae of protein-energy malnutrition
      5B61 Sequelae of vitamin A deficiency
      5B62 Sequelae of vitamin C deficiency
      5B63 Sequelae of rickets
      5B6Y Other specified sequelae of malnutrition or certain specified nutritional deficiencies
      5B6Z Sequelae of malnutrition or certain specified nutritional deficiencies, unspecified
    5B70 Essential fatty acid deficiency
    5B71 Protein deficiency
    5B7Y Other specified undernutrition
    5B7Z Unspecified undernutrition
  Overweight, obesity or specific nutrient excesses
    Overweight or obesity
      5B80 Overweight or localised adiposity
        5B80.0 Overweight
          5B80.00 Overweight in infants, children or adolescents
          5B80.01 Overweight in adults
          5B80.0Z Overweight, unspecified
        5B80.1 Localised adiposity
      5B81 Obesity
        5B81.0 Obesity due to energy imbalance
          5B81.00 Obesity in children or adolescents
          5B81.01 Obesity in adults
        5B81.1 Drug-induced obesity
        5B81.Y Other specified obesity
        5B81.Z Obesity, unspecified
    Certain specified nutrient excesses
      5B90 Vitamin excesses
        5B90.0 Hypervitaminosis A
        5B90.1 Hypercarotenaemia
        5B90.2 Hypervitaminosis D
        5B90.3 Megavitamin-B6 syndrome
        5B90.Y Other specified vitamin excess
        5B90.Z Unspecified vitamin excesses
      5B91 Mineral excesses
        5B91.0 Hypercalcaemia
        5B91.1 Zinc excess
        5B91.2 Sodium chloride excess
        5B91.3 Fluorine excess
        5B91.4 Aluminium excess
        5B91.5 Manganese excess
        5B91.Y Other specified mineral excess
        5B91.Z Unspecified mineral excess
      5B9Y Other specified nutrient excesses
      5B9Z Nutrient excesses, unspecified
    5C1Y Other specified overweight, obesity or specific nutrient excesses
  5C3Y Other specified nutritional disorders
  5C3Z Nutritional disorders, unspecified
Metabolic disorders
  Inborn errors of metabolism
    5C50 Inborn errors of amino acid or other organic acid metabolism
      5C50.0 Phenylketonuria
        5C50.00 Classical phenylketonuria
        5C50.01 Nonclassical phenylketonuria
        5C50.02 Embryofetopathy due to maternal phenylketonuria
        5C50.0Y Other specified phenylketonuria
        5C50.0Z Phenylketonuria, unspecified
      5C50.1 Disorders of tyrosine metabolism
        5C50.10 Alkaptonuria
        5C50.11 Tyrosinaemia type 1
        5C50.12 Tyrosinaemia type 2
        5C50.1Y Other specified disorders of tyrosine metabolism
        5C50.1Z Disorders of tyrosine metabolism, unspecified
      5C50.2 Disorders of histidine metabolism
        5C50.20 Histidinaemia
        5C50.21 Urocanic aciduria
        5C50.2Y Other specified disorders of histidine metabolism
        5C50.2Z Disorders of histidine metabolism, unspecified
      5C50.3 Disorders of tryptophan metabolism
      5C50.4 Disorders of lysine or hydroxylysine metabolism
      5C50.5 Disorders of the gamma-glutamyl cycle
      5C50.6 Disorders of serine metabolism
      5C50.7 Disorders of glycine metabolism
        5C50.70 Glycine encephalopathy
        5C50.71 Sarcosinaemia
        5C50.7Y Other specified disorders of glycine metabolism
        5C50.7Z Disorders of glycine metabolism, unspecified
      5C50.8 Disorders of proline or hydroxyproline metabolism
      5C50.9 Disorders of ornithine metabolism
      5C50.A Disorders of urea cycle metabolism
        5C50.A0 Argininosuccinic aciduria
        5C50.A1 Carbamoylphosphate synthetase deficiency
        5C50.A2 Argininaemia
        5C50.A3 Citrullinaemia
        5C50.AY Other specified disorders of urea cycle metabolism
        5C50.AZ Disorders of urea cycle metabolism, unspecified
      5C50.B Disorders of methionine cycle or sulphur amino acid metabolism
      5C50.C Disorders of beta or omega amino acid metabolism
      5C50.D Disorders of branched-chain amino acid metabolism
        5C50.D0 Maple-syrup-urine disease
        5C50.DY Other specified disorders of branched-chain amino acid metabolism
        5C50.DZ Disorders of branched-chain amino acid metabolism, unspecified
      5C50.E Organic aciduria
        5C50.E0 Classical organic aciduria
        5C50.E1 Cerebral organic aciduria
        5C50.EY Other specified organic aciduria
        5C50.EZ Organic aciduria, unspecified
      5C50.F Disorders of peptide metabolism
        5C50.F0 Prolidase deficiency
        5C50.F1 Carnosinaemia
        5C50.F2 Homocarnosinosis
        5C50.FY Other specified disorders of peptide metabolism
        5C50.FZ Disorders of peptide metabolism, unspecified
      5C50.G Trimethylaminuria
      5C50.Y Other specified inborn errors of amino acid or other organic acid metabolism
      5C50.Z Inborn errors of amino acid or other organic acid metabolism, unspecified
    5C51 Inborn errors of carbohydrate metabolism
      5C51.0 Disorders of the pentose phosphate pathway
      5C51.1 Disorders of glycerol metabolism
      5C51.2 Disorders of glyoxylate metabolism
        5C51.20 Primary hyperoxaluria type 1
        5C51.2Y Other specified disorders of glyoxylate metabolism
        5C51.2Z Disorders of glyoxylate metabolism, unspecified
      5C51.3 Glycogen storage disease
      5C51.4 Disorders of galactose metabolism
        5C51.40 Galactose-1-phosphate uridyltransferase deficiency
        5C51.41 Galactokinase deficiency
        5C51.42 Glucose or galactose intolerance of newborn
        5C51.4Y Other specified disorders of galactose metabolism
        5C51.4Z Disorders of galactose metabolism, unspecified
      5C51.5 Disorders of fructose metabolism
        5C51.50 Hereditary fructose intolerance
        5C51.5Y Other specified disorders of fructose metabolism
        5C51.5Z Disorders of fructose metabolism, unspecified
      5C51.Y Other specified inborn errors of carbohydrate metabolism
      5C51.Z Inborn errors of carbohydrate metabolism, unspecified
    5C52 Inborn errors of lipid metabolism
      5C52.0 Inborn errors of fatty acid oxidation or ketone body metabolism
        5C52.00 Disorders of carnitine transport or the carnitine cycle
        5C52.01 Disorders of mitochondrial fatty acid oxidation
        5C52.02 Disorders of ketone body metabolism
        5C52.03 Sjögren-Larsson syndrome
        5C52.0Y Other specified inborn errors of fatty acid oxidation or ketone body metabolism
        5C52.0Z Inborn errors of fatty acid oxidation or ketone body metabolism, unspecified
      5C52.1 Inborn errors of sterol metabolism
        5C52.10 Disorders of cholesterol synthesis
        5C52.11 Bile acid synthesis defect with cholestasis
        5C52.1Y Other specified inborn errors of sterol metabolism
        5C52.1Z Inborn errors of sterol metabolism, unspecified
      5C52.2 Neutral lipid storage disease
      5C52.Y Other specified inborn errors of lipid metabolism
      5C52.Z Inborn errors of lipid metabolism, unspecified
    5C53 Inborn errors of energy metabolism
      5C53.0 Disorders of pyruvate metabolism
        5C53.00 Pyruvate kinase deficiency
        5C53.01 Lactate dehydrogenase deficiency
        5C53.02 Pyruvate dehydrogenase complex deficiency
        5C53.03 Pyruvate carboxylase deficiency
        5C53.0Y Other specified disorders of pyruvate metabolism
        5C53.0Z Disorders of pyruvate metabolism, unspecified
      5C53.1 Disorders of the citric acid cycle
      5C53.2 Disorders of mitochondrial oxidative phosphorylation
        5C53.20 Mitochondrial DNA depletion syndromes
        5C53.21 Multiple mitochondrial DNA deletion syndromes
        5C53.22 Coenzyme Q10 deficiency
        5C53.23 Mitochondrial protein translation defects
        5C53.24 Leigh syndrome
        5C53.25 Isolated ATP synthase deficiency
        5C53.2Y Other specified disorders of mitochondrial oxidative phosphorylation
        5C53.2Z Disorders of mitochondrial oxidative phosphorylation, unspecified
      5C53.3 Disorders of mitochondrial membrane transport
        5C53.30 Mitochondrial substrate carrier disorders
        5C53.31 Mitochondrial protein import disorders
        5C53.3Y Other specified disorders of mitochondrial membrane transport
        5C53.3Z Disorders of mitochondrial membrane transport, unspecified
      5C53.4 Disorders of creatine metabolism
      5C53.Y Other specified inborn errors of energy metabolism
      5C53.Z Inborn errors of energy metabolism, unspecified
    5C54 Inborn errors of glycosylation or other specified protein modification
      5C54.0 Disorders of protein N-glycosylation
      5C54.1 Disorders of protein O-glycosylation
      5C54.2 Disorders of multiple glycosylation or other pathways
      5C54.Y Other specified inborn errors of glycosylation or other specified protein modification
      5C54.Z Inborn errors of glycosylation or protein modification, unspecified
    5C55 Inborn errors of purine, pyrimidine or nucleotide metabolism
      5C55.0 Disorders of purine metabolism
        5C55.00 Xanthinuria
        5C55.01 Lesch-Nyhan syndrome
        5C55.0Y Other specified disorders of purine metabolism
        5C55.0Z Disorders of purine metabolism, unspecified
      5C55.1 Disorders of pyrimidine metabolism
      5C55.2 Disorders of nucleotide metabolism
      5C55.Y Other specified inborn errors of purine, pyrimidine or nucleotide metabolism
      5C55.Z Inborn errors of purine, pyrimidine or nucleotide metabolism, unspecified
    5C56 Lysosomal diseases
      5C56.0 Sphingolipidosis
        5C56.00 Gangliosidosis
        5C56.01 Fabry disease
        5C56.02 Metachromatic leukodystrophy
        5C56.0Y Other specified sphingolipidosis
        5C56.0Z Sphingolipidosis, unspecified
      5C56.1 Neuronal ceroid lipofuscinosis
      5C56.2 Glycoproteinosis
        5C56.20 Mucolipidosis
        5C56.21 Oligosaccharidosis
        5C56.2Y Other specified glycoproteinosis
        5C56.2Z Glycoproteinosis, unspecified
      5C56.3 Mucopolysaccharidosis
        5C56.30 Mucopolysaccharidosis type 1
        5C56.31 Mucopolysaccharidosis type 2
        5C56.32 Mucopolysaccharidosis type 4
        5C56.33 Mucopolysaccharidosis type 6
        5C56.3Y Other specified mucopolysaccharidosis
        5C56.3Z Mucopolysaccharidosis, unspecified
      5C56.4 Disorders of sialic acid metabolism
      5C56.Y Other specified lysosomal diseases
      5C56.Z Lysosomal diseases, unspecified
    5C57 Peroxisomal diseases
      5C57.0 Disorders of peroxisome biogenesis
      5C57.1 Disorders of peroxisomal alpha-, betaor omega-oxidation
      5C57.Y Other specified peroxisomal diseases
      5C57.Z Peroxisomal diseases, unspecified
    5C58 Inborn errors of porphyrin or heme metabolism
      5C58.0 Disorders of bilirubin metabolism or excretion
        5C58.00 Crigler-Najjar syndrome
        5C58.01 Gilbert syndrome
        5C58.02 Dubin-Johnson syndrome
        5C58.03 Progressive familial intrahepatic cholestasis
        5C58.04 Benign recurrent intrahepatic cholestasis
        5C58.0Y Other specified disorders of bilirubin metabolism or excretion
        5C58.0Z Disorders of bilirubin metabolism or excretion, unspecified
      5C58.1 Porphyrias
        5C58.10 Porphyria cutanea tarda
        5C58.12 Erythropoietic porphyrias
        5C58.13 Variegate porphyria
        5C58.1Y Other specified porphyrias
        5C58.1Z Porphyrias, unspecified
      5C58.Y Other specified inborn errors of porphyrin or heme metabolism
      5C58.Z Inborn errors of porphyrin or heme metabolism, unspecified
    5C59 Inborn errors of neurotransmitter metabolism
      5C59.0 Disorders of biogenic amine metabolism
        5C59.00 Disorders of catecholamine synthesis
        5C59.01 Disorders of pterin metabolism
        5C59.0Y Other specified disorders of biogenic amine metabolism
        5C59.0Z Disorders of biogenic amine metabolism, unspecified
      5C59.1 Disorders of gamma aminobutyric acid metabolism
      5C59.2 Disorders of pyridoxine metabolism
      5C59.Y Other specified inborn errors of neurotransmitter metabolism
      5C59.Z Inborn errors of neurotransmitter metabolism, unspecified
    5C5A Alpha-1-antitrypsin deficiency
    5C5Y Other specified inborn errors of metabolism
    5C5Z Inborn errors of metabolism, unspecified
  Disorders of metabolite absorption or transport
    5C60 Disorders of amino acid absorption or transport
      5C60.0 Oculocerebrorenal syndrome
      5C60.1 Cystinosis
      5C60.2 Cystinuria
      5C60.Y Other specified disorders of amino acid absorption or transport
      5C60.Z Disorders of amino acid absorption or transport, unspecified
    5C61 Disorders of carbohydrate absorption or transport
      5C61.0 Glucose-galactose malabsorption
      5C61.1 Maltase-glucoamylase deficiency
      5C61.2 Congenital sucrase-isomaltase deficiency
      5C61.3 Alpha, alpha trehalase deficiency
      5C61.4 Acquired monosaccharide malabsorption
        5C61.40 Fructose malabsorption
        5C61.4Y Other specified acquired monosaccharide malabsorption
        5C61.4Z Acquired monosaccharide malabsorption, unspecified
      5C61.5 Disorders of facilitated glucose transport
      5C61.6 Lactose intolerance
        5C61.60 Primary lactase deficiency
        5C61.61 Congenital lactase deficiency
        5C61.62 Secondary lactase deficiency
        5C61.6Z Lactose intolerance, unspecified
      5C61.Y Other specified disorders of carbohydrate absorption or transport
      5C61.Z Disorders of carbohydrate absorption or transport, unspecified
    5C62 Disorders of lipid absorption or transport
    5C63 Disorders of vitamin or non-protein cofactor absorption or transport
      5C63.0 Disorders of cobalamin metabolism or transport
      5C63.1 Disorders of folate metabolism or transport
      5C63.2 Disorders of vitamin D metabolism or transport
        5C63.20 Hypocalcaemic vitamin D dependent rickets
        5C63.21 Hypocalcaemic vitamin D resistant rickets
        5C63.22 Hypophosphataemic rickets
        5C63.2Y Other specified disorders of vitamin D metabolism or transport
        5C63.2Z Disorders of vitamin D metabolism or transport, unspecified
      5C63.Y Other specified disorders of vitamin or non-protein cofactor absorption or transport
      5C63.Z Disorders of vitamin or non-protein cofactor absorption or transport, unspecified
    5C64 Disorders of mineral absorption or transport
      5C64.0 Disorders of copper metabolism
        5C64.00 Wilson disease
        5C64.0Y Other specified disorders of copper metabolism
        5C64.0Z Disorders of copper metabolism, unspecified
      5C64.1 Disorders of iron metabolism
        5C64.10 Iron overload diseases
        5C64.1Y Other specified disorders of iron metabolism
        5C64.1Z Disorders of iron metabolism, unspecified
      5C64.2 Disorders of zinc metabolism
        5C64.20 Acrodermatitis enteropathica
        5C64.21 Zinc deficiency syndromes
        5C64.2Y Other specified disorders of zinc metabolism
        5C64.2Z Disorders of zinc metabolism, unspecified
      5C64.3 Disorders of phosphorus metabolism or phosphatases
      5C64.4 Disorders of magnesium metabolism
        5C64.40 Hypermagnesaemia
        5C64.41 Hypomagnesaemia
        5C64.4Z Disorders of magnesium metabolism, unspecified
      5C64.5 Disorders of calcium metabolism
      5C64.6 Disorders of sodium metabolism
      5C64.7 Disorders of chloride metabolism
      5C64.Y Disorders of other specified mineral absorption or transport
      5C64.Z Disorders of mineral absorption or transport, unspecified
    5C6Y Other specified disorders of metabolite absorption or transport
    5C6Z Disorders of metabolite absorption or transport, unspecified
  Disorders of fluid, electrolyte or acid-base balance
    5C70 Volume depletion
      5C70.0 Dehydration
      5C70.1 Hypovolaemia
      5C70.Y Other specified volume depletion
      5C70.Z Volume depletion, unspecified
    5C71 Hyperosmolality or hypernatraemia
    5C72 Hypo-osmolality or hyponatraemia
    5C73 Acidosis
      5C73.0 Acute respiratory acidosis
      5C73.1 Chronic respiratory acidosis
      5C73.2 Anion gap metabolic acidosis
      5C73.Y Other specified acidosis
      5C73.Z Acidosis, unspecified
    5C74 Alkalosis
    5C75 Mixed disorder of acid-base balance
    5C76 Hyperkalaemia
    5C77 Hypokalaemia
    5C78 Fluid overload
    5C7Y Other specified disorders of fluid, electrolyte or acid-base balance
    5C7Z Disorders of fluid, electrolyte or acid-base balance, unspecified
  Disorders of lipoprotein metabolism or certain specified lipidaemias
    5C80 Hyperlipoproteinaemia
      5C80.0 Hypercholesterolaemia
        5C80.00 Primary hypercholesterolaemia
        5C80.01 Secondary hypercholesterolaemia
        5C80.0Z Hypercholesterolaemia, unspecified
      5C80.1 Hypertriglyceridaemia
      5C80.2 Mixed hyperlipidaemia
      5C80.3 Hyperalphalipoproteinaemia
      5C80.Y Other specified hyperlipoproteinaemia
      5C80.Z Hyperlipoproteinaemia, unspecified
    5C81 Hypolipoproteinaemia
      5C81.0 Hypoalphalipoproteinaemia
      5C81.1 Hypobetalipoproteinaemia
      5C81.Y Other specified hypolipoproteinaemia
      5C81.Z Hypolipoproteinaemia, unspecified
    5C8Y Other specified disorders of lipoprotein metabolism or lipidaemias
    5C8Z Unspecified disorders of lipoprotein metabolism or lipidaemias
  5C90 Metabolic or transporter liver disease
    5C90.0 Liver diseases due to urea cycle defects
    5C90.1 Liver diseases due to disorders of porphyrin or bilirubin metabolism or transport
    5C90.2 Liver diseases due to disorders of amino acid metabolism
    5C90.3 Liver disease due to disorders of lysosomal storage
    5C90.4 Liver diseases due to mitochondrial disorders
    5C90.5 Liver diseases due to disorders of mineral metabolism
    5C90.Y Other specified metabolic or transporter liver disease
    5C90.Z Metabolic or transporter liver disease, unspecified
  Other metabolic disorders
    5D00 Amyloidosis
      5D00.0 AL amyloidosis
      5D00.1 AA amyloidosis
      5D00.2 Hereditary amyloidosis
        5D00.20 Hereditary ATTR amyloidosis
        5D00.21 Non-neuropathic heredofamilial amyloidosis
        5D00.2Y Other specified hereditary amyloidosis
        5D00.2Z Hereditary amyloidosis, unspecified
      5D00.3 Dialysis-associated amyloidosis
      5D00.Y Other specified amyloidosis
      5D00.Z Amyloidosis, unspecified
    5D01 Tumour lysis syndrome
    5D0Y Other specified metabolic disorders
  5D2Z Metabolic disorders, unspecified
Postprocedural endocrine or metabolic disorders
  5D40 Postprocedural hypothyroidism
    5D40.0 Postirradation hypothyroidism
      5D40.00 Hypothyroidism postradioactive iodine ablation
      5D40.0Y Other specified postirradation hypothyroidism
      5D40.0Z Postirradation hypothyroidism, unspecified
    5D40.Y Other specified postprocedural hypothyroidism
    5D40.Z Postprocedural hypothyroidism, unspecified
  5D41 Postprocedural hypoinsulinaemia
  5D42 Postprocedural hypoparathyroidism
  5D43 Postprocedural hypopituitarism
  5D44 Postprocedural ovarian failure
  5D45 Postprocedural testicular hypofunction
  5D46 Postprocedural adrenocortical hypofunction

06 Mental, behavioural or neurodevelopmental disorders:
Neurodevelopmental disorders
  6A00 Disorders of intellectual development
    6A00.0 Disorder of intellectual development, mild
    6A00.1 Disorder of intellectual development, moderate
    6A00.2 Disorder of intellectual development, severe
    6A00.3 Disorder of intellectual development, profound
    6A00.4 Disorder of intellectual development, provisional
    6A00.Z Disorders of intellectual development, unspecified
  6A01 Developmental speech or language disorders
    6A01.0 Developmental speech sound disorder
    6A01.1 Developmental speech fluency disorder
    6A01.2 Developmental language disorder
      6A01.20 Developmental language disorder with impairment of receptive and expressive language
      6A01.21 Developmental language disorder with impairment of mainly expressive language
      6A01.22 Developmental language disorder with impairment of mainly pragmatic language
      6A01.23 Developmental language disorder, with other specified language impairment
    6A01.Y Other specified developmental speech or language disorders
    6A01.Z Developmental speech or language disorders, unspecified
  6A02 Autism spectrum disorder
    6A02.0 Autism spectrum disorder without disorder of intellectual development and with mild or no impairment of functional language
    6A02.1 Autism spectrum disorder with disorder of intellectual development and with mild or no impairment of functional language
    6A02.2 Autism spectrum disorder without disorder of intellectual development and with impaired functional language
    6A02.3 Autism spectrum disorder with disorder of intellectual development and with impaired functional language
    6A02.5 Autism spectrum disorder with disorder of intellectual development and with absence of functional language
    6A02.Y Other specified autism spectrum disorder
    6A02.Z Autism spectrum disorder, unspecified
  6A03 Developmental learning disorder
    6A03.0 Developmental learning disorder with impairment in reading
    6A03.1 Developmental learning disorder with impairment in written expression
    6A03.2 Developmental learning disorder with impairment in mathematics
    6A03.3 Developmental learning disorder with other specified impairment of learning
    6A03.Z Developmental learning disorder, unspecified
  6A04 Developmental motor coordination disorder
  6A05 Attention deficit hyperactivity disorder
    6A05.0 Attention deficit hyperactivity disorder, predominantly inattentive presentation
    6A05.1 Attention deficit hyperactivity disorder, predominantly hyperactive-impulsive presentation
    6A05.2 Attention deficit hyperactivity disorder, combined presentation
    6A05.Y Attention deficit hyperactivity disorder, other specified presentation
    6A05.Z Attention deficit hyperactivity disorder, presentation unspecified
  6A06 Stereotyped movement disorder
    6A06.0 Stereotyped movement disorder without self-injury
    6A06.1 Stereotyped movement disorder with self-injury
    6A06.Z Stereotyped movement disorder, unspecified
  6A0Y Other specified neurodevelopmental disorders
  6A0Z Neurodevelopmental disorders, unspecified
Schizophrenia or other primary psychotic disorders
  6A20 Schizophrenia
    6A20.0 Schizophrenia, first episode
      6A20.00 Schizophrenia, first episode, currently symptomatic
      6A20.01 Schizophrenia, first episode, in partial remission
      6A20.02 Schizophrenia, first episode, in full remission
      6A20.0Z Schizophrenia, first episode, unspecified
    6A20.1 Schizophrenia, multiple episodes
      6A20.10 Schizophrenia, multiple episodes, currently symptomatic
      6A20.11 Schizophrenia, multiple episodes, in partial remission
      6A20.12 Schizophrenia, multiple episodes, in full remission
      6A20.1Z Schizophrenia, multiple episodes, unspecified
    6A20.2 Schizophrenia, continuous
      6A20.20 Schizophrenia, continuous, currently symptomatic
      6A20.21 Schizophrenia, continuous, in partial remission
      6A20.22 Schizophrenia, continuous, in full remission
      6A20.2Z Schizophrenia, continuous, unspecified
    6A20.Y Other specified episode of schizophrenia
    6A20.Z Schizophrenia, episode unspecified
  6A21 Schizoaffective disorder
    6A21.0 Schizoaffective disorder, first episode
      6A21.00 Schizoaffective disorder, first episode, currently symptomatic
      6A21.01 Schizoaffective disorder, first episode, in partial remission
      6A21.02 Schizoaffective disorder, first episode, in full remission
      6A21.0Z Schizoaffective disorder, first episode, unspecified
    6A21.1 Schizoaffective disorder, multiple episodes
      6A21.10 Schizoaffective disorder, multiple episodes, currently symptomatic
      6A21.11 Schizoaffective disorder, multiple episodes, in partial remission
      6A21.12 Schizoaffective disorder, multiple episodes, in full remission
      6A21.1Z Schizoaffective disorder, multiple episodes, unspecified
    6A21.2 Schizoaffective disorder, continuous
      6A21.20 Schizoaffective disorder, continuous, currently symptomatic
      6A21.21 Schizoaffective disorder, continuous, in partial remission
      6A21.22 Schizoaffective disorder, continuous, in full remission
      6A21.2Z Schizoaffective disorder, continuous, unspecified
    6A21.Y Other specified schizoaffective disorder
    6A21.Z Schizoaffective disorder, unspecified
  6A22 Schizotypal disorder
  6A23 Acute and transient psychotic disorder
    6A23.0 Acute and transient psychotic disorder, first episode
      6A23.00 Acute and transient psychotic disorder, first episode, currently symptomatic
      6A23.01 Acute and transient psychotic disorder, first episode, in partial remission
      6A23.02 Acute and transient psychotic disorder, first episode, in full remission
      6A23.0Z Acute and transient psychotic disorder, first episode, unspecified
    6A23.1 Acute and transient psychotic disorder, multiple episodes
      6A23.10 Acute and transient psychotic disorder, multiple episodes, currently symptomatic
      6A23.11 Acute and transient psychotic disorder, multiple episodes, in partial remission
      6A23.12 Acute and transient psychotic disorder, multiple episodes, in full remission
      6A23.1Z Acute and transient psychotic disorder, multiple episodes, unspecified
    6A23.Y Other specified acute and transient psychotic disorder
    6A23.Z Acute and transient psychotic disorder, unspecified
  6A24 Delusional disorder
    6A24.0 Delusional disorder, currently symptomatic
    6A24.1 Delusional disorder, in partial remission
    6A24.2 Delusional disorder, in full remission
    6A24.Z Delusional disorder, unspecified
  6A25 Symptomatic manifestations of primary psychotic disorders
    6A25.0 Positive symptoms in primary psychotic disorders
    6A25.1 Negative symptoms in primary psychotic disorders
    6A25.2 Depressive mood symptoms in primary psychotic disorders
    6A25.3 Manic mood symptoms in primary psychotic disorders
    6A25.4 Psychomotor symptoms in primary psychotic disorders
    6A25.5 Cognitive symptoms in primary psychotic disorders
  6A2Y Other specified primary psychotic disorder
  6A2Z Schizophrenia or other primary psychotic disorders, unspecified
Catatonia
  6A40 Catatonia associated with another mental disorder
  6A41 Catatonia induced by substances or medications
  6A4Z Catatonia, unspecified
Mood disorders
  Bipolar or related disorders
    6A60 Bipolar type I disorder
      6A60.0 Bipolar type I disorder, current episode manic, without psychotic symptoms
      6A60.1 Bipolar type I disorder, current episode manic, with psychotic symptoms
      6A60.2 Bipolar type I disorder, current episode hypomanic
      6A60.3 Bipolar type I disorder, current episode depressive, mild
      6A60.4 Bipolar type I disorder, current episode depressive, moderate without psychotic symptoms
      6A60.5 Bipolar type I disorder, current episode depressive, moderate with psychotic symptoms
      6A60.6 Bipolar type I disorder, current episode depressive, severe without psychotic symptoms
      6A60.7 Bipolar type I disorder, current episode depressive, severe with psychotic symptoms
      6A60.8 Bipolar type I disorder, current episode depressive, unspecified severity
      6A60.9 Bipolar type I disorder, current episode mixed, without psychotic symptoms
      6A60.A Bipolar type I disorder, current episode mixed, with psychotic symptoms
      6A60.B Bipolar type I disorder, currently in partial remission, most recent episode manic or hypomanic
      6A60.C Bipolar type I disorder, currently in partial remission, most recent episode depressive
      6A60.D Bipolar type I disorder, currently in partial remission, most recent episode mixed
      6A60.E Bipolar type I disorder, currently in partial remission, most recent episode unspecified
      6A60.F Bipolar type I disorder, currently in full remission
      6A60.Y Other specified bipolar type I disorder
      6A60.Z Bipolar type I disorder, unspecified
    6A61 Bipolar type II disorder
      6A61.0 Bipolar type II disorder, current episode hypomanic
      6A61.1 Bipolar type II disorder, current episode depressive, mild
      6A61.2 Bipolar type II disorder, current episode depressive, moderate without psychotic symptoms
      6A61.3 Bipolar type II disorder, current episode depressive, moderate with psychotic symptoms
      6A61.4 Bipolar type II disorder, current episode depressive, severe without psychotic symptoms
      6A61.5 Bipolar type II disorder, current episode depressive, severe with psychotic symptoms
      6A61.6 Bipolar type II disorder, current episode depressive, unspecified severity
      6A61.7 Bipolar type II disorder, currently in partial remission, most recent episode hypomanic
      6A61.8 Bipolar type II disorder, currently in partial remission, most recent episode depressive
      6A61.9 Bipolar type II disorder, currently in partial remission, most recent episode unspecified
      6A61.A Bipolar type II disorder, currently in full remission
      6A61.Y Other specified bipolar type II disorder
      6A61.Z Bipolar type II disorder, unspecified
    6A62 Cyclothymic disorder
    6A6Y Other specified bipolar or related disorders
    6A6Z Bipolar or related disorders, unspecified
  Depressive disorders
    6A70 Single episode depressive disorder
      6A70.0 Single episode depressive disorder, mild
      6A70.1 Single episode depressive disorder, moderate, without psychotic symptoms
      6A70.2 Single episode depressive disorder, moderate, with psychotic symptoms
      6A70.3 Single episode depressive disorder, severe, without psychotic symptoms
      6A70.4 Single episode depressive disorder, severe, with psychotic symptoms
      6A70.5 Single episode depressive disorder, unspecified severity
      6A70.6 Single episode depressive disorder, currently in partial remission
      6A70.7 Single episode depressive disorder, currently in full remission
      6A70.Y Other specified single episode depressive disorder
      6A70.Z Single episode depressive disorder, unspecified
    6A71 Recurrent depressive disorder
      6A71.0 Recurrent depressive disorder, current episode mild
      6A71.1 Recurrent depressive disorder, current episode moderate, without psychotic symptoms
      6A71.2 Recurrent depressive disorder, current episode moderate, with psychotic symptoms
      6A71.3 Recurrent depressive disorder, current episode severe, without psychotic symptoms
      6A71.4 Recurrent depressive disorder, current episode severe, with psychotic symptoms
      6A71.5 Recurrent depressive disorder, current episode, unspecified severity
      6A71.6 Recurrent depressive disorder, currently in partial remission
      6A71.7 Recurrent depressive disorder, currently in full remission
      6A71.Y Other specified recurrent depressive disorder
      6A71.Z Recurrent depressive disorder, unspecified
    6A72 Dysthymic disorder
    6A73 Mixed depressive and anxiety disorder
    6A7Y Other specified depressive disorders
    6A7Z Depressive disorders, unspecified
  6A80 Symptomatic and course presentations for mood episodes in mood disorders
    6A80.0 Prominent anxiety symptoms in mood episodes
    6A80.1 Panic attacks in mood episodes
    6A80.2 Current depressive episode persistent
    6A80.3 Current depressive episode with melancholia
    6A80.4 Seasonal pattern of mood episode onset
    6A80.5 Rapid cycling
  6A8Y Other specified mood disorders
  6A8Z Mood disorders, unspecified
Anxiety or fear-related disorders
  6B00 Generalised anxiety disorder
  6B01 Panic disorder
  6B02 Agoraphobia
  6B03 Specific phobia
  6B04 Social anxiety disorder
  6B05 Separation anxiety disorder
  6B06 Selective mutism
  6B0Y Other specified anxiety or fear-related disorders
  6B0Z Anxiety or fear-related disorders, unspecified
Obsessive-compulsive or related disorders
  6B20 Obsessive-compulsive disorder
    6B20.0 Obsessive-compulsive disorder with fair to good insight
    6B20.1 Obsessive-compulsive disorder with poor to absent insight
    6B20.Z Obsessive-compulsive disorder, unspecified
  6B21 Body dysmorphic disorder
    6B21.0 Body dysmorphic disorder with fair to good insight
    6B21.1 Body dysmorphic disorder with poor to absent insight
    6B21.Z Body dysmorphic disorder, unspecified
  6B22 Olfactory reference disorder
    6B22.0 Olfactory reference disorder with fair to good insight
    6B22.1 Olfactory reference disorder with poor to absent insight
    6B22.Z Olfactory reference disorder, unspecified
  6B23 Hypochondriasis
    6B23.0 Hypochondriasis with fair to good insight
    6B23.1 Hypochondriasis with poor to absent insight
    6B23.Z Hypochondriasis, unspecified
  6B24 Hoarding disorder
    6B24.0 Hoarding disorder with fair to good insight
    6B24.1 Hoarding disorder with poor to absent insight
    6B24.Z Hoarding disorder, unspecified
  6B25 Body-focused repetitive behaviour disorders
    6B25.0 Trichotillomania
    6B25.1 Excoriation disorder
    6B25.Y Other specified body-focused repetitive behaviour disorders
    6B25.Z Body-focused repetitive behaviour disorders, unspecified
  6B2Y Other specified obsessive-compulsive or related disorders
  6B2Z Obsessive-compulsive or related disorders, unspecified
Disorders specifically associated with stress
  6B40 Post traumatic stress disorder
  6B41 Complex post traumatic stress disorder
  6B42 Prolonged grief disorder
  6B43 Adjustment disorder
  6B44 Reactive attachment disorder
  6B45 Disinhibited social engagement disorder
  6B4Y Other specified disorders specifically associated with stress
  6B4Z Disorders specifically associated with stress, unspecified
Dissociative disorders
  6B60 Dissociative neurological symptom disorder
    6B60.0 Dissociative neurological symptom disorder, with visual disturbance
    6B60.1 Dissociative neurological symptom disorder, with auditory disturbance
    6B60.2 Dissociative neurological symptom disorder, with vertigo or dizziness
    6B60.3 Dissociative neurological symptom disorder, with other sensory disturbance
    6B60.4 Dissociative neurological symptom disorder, with non-epileptic seizures
    6B60.5 Dissociative neurological symptom disorder, with speech disturbance
    6B60.6 Dissociative neurological symptom disorder, with paresis or weakness
    6B60.7 Dissociative neurological symptom disorder, with gait disturbance
    6B60.8 Dissociative neurological symptom disorder, with movement disturbance
      6B60.80 Dissociative neurological symptom disorder, with chorea
      6B60.81 Dissociative neurological symptom disorder, with myoclonus
      6B60.82 Dissociative neurological symptom disorder, with tremor
      6B60.83 Dissociative neurological symptom disorder, with dystonia
      6B60.84 Dissociative neurological symptom disorder, with facial spasm
      6B60.85 Dissociative neurological symptom disorder, with Parkinsonism
      6B60.8Y Dissociative neurological symptom disorder, with other specified movement disturbance
      6B60.8Z Dissociative neurological symptom disorder, with unspecified movement disturbance
    6B60.9 Dissociative neurological symptom disorder, with cognitive symptoms
    6B60.Y Dissociative neurological symptom disorder, with other specified symptoms
    6B60.Z Dissociative neurological symptom disorder, with unspecified symptoms
  6B61 Dissociative amnesia
    6B61.0 Dissociative amnesia with dissociative fugue
    6B61.1 Dissociative amnesia without dissociative fugue
    6B61.Z Dissociative amnesia, unspecified
  6B62 Trance disorder
  6B63 Possession trance disorder
  6B64 Dissociative identity disorder
  6B65 Partial dissociative identity disorder
  6B66 Depersonalization-derealization disorder
  6B6Y Other specified dissociative disorders
  6B6Z Dissociative disorders, unspecified
Feeding or eating disorders
  6B80 Anorexia Nervosa
    6B80.0 Anorexia Nervosa with significantly low body weight
      6B80.00 Anorexia Nervosa with significantly low body weight, restricting pattern
      6B80.01 Anorexia Nervosa with significantly low body weight, binge-purge pattern
      6B80.0Z Anorexia Nervosa with significantly low body weight, unspecified
    6B80.1 Anorexia Nervosa with dangerously low body weight
      6B80.10 Anorexia Nervosa with dangerously low body weight, restricting pattern
